Regulon: Lysine regulon
Species: Aggregatibacter aphrophilus NJ8700
Database: RegPrecise 3
Biological process: Lysine biosynthesis
Effector: Lysine
Regulator family: RF00168
Regulog: Lysine - Pasteurellales
Regulator type: RNA regulatory element
Size: 1 genes in 1 operons
Method: comparative genomics reconstruction; positions are relative to the first gene's start codon

Regulated operons:
Operon lysW
  Element: ACGTATGTAGAGGTG... at -272 (score 136.8)
  lysW (NT05HA_0885): Predicted lysine transporter, NhaC family
